Methomyl
Spodoptera litura, Comparative Toxicogenomics Database, MeSH D008724

Effects on cell and tissue processes:
- [Piperonyl Butoxide results in increased response to insecticide] which results in increased susceptibility to Methomyl, in Body Regions (PMID 26782704)
